SKI3 (SGD:S000006393)
Organism: Saccharomyces cerevisiae S288C
Type: Gene Ontology causal activity model

Annotated activities:
- SKI3 acts in nuclear-transcribed mRNA catabolic process [mutant phenotype: PMID 9482746]
- SKI3 has no recorded molecular function [no data found: GO_REF:0000015]
- SKI3 acts in nuclear-transcribed mRNA catabolic process, 3'-5' exonucleolytic nonsense-mediated decay [genetic interaction: PMID 12881429]
- SKI3 acts in nuclear-transcribed mRNA catabolic process, non-stop decay [mutant phenotype: PMID 17660569]
Other statements:
- SKI3 (part of Ski complex) [physical interaction: PMID 18042677]